Protein: DDX41 (DEAD-box helicase 41)
Species: Homo sapiens
Database: PhosphoSitePlus regulatory sites
Protein type: EC 3.6.4.13; Helicase; RNA splicing; RNA-binding; Spliceosome
UniProt: Q9UJV9

Modified sites with a known effect (1):
- Y414 phosphorylation: DVIQEVEyVKEEAKM | function: molecular association, regulation | protein binding: STING (induced) | other binding: DNA (induced) | PMID 25704810
